Apcdd1 (MGI:MGI:3513977)
Organism: Mus musculus
Type: Gene Ontology causal activity model

Annotated activities:
- Apcdd1 acts causally upstream of or within astrocyte cell migration [direct assay: PMID 22500632]